# exuR regulon

Organism: Escherichia coli K-12 MG1655
Source: CoryneRegNet 7

Repressed targets (9):
- uxuR (b4324), DNA-binding transcriptional repressor UxuR: site TATTTGGTTGACCAGTTT, experimental (RegulonDB)
Operon starting at b4322
  - uxuA (b4322), D-mannonate dehydratase: site GATGTGGTTAACCAATTT and AAATTGGTCAACCATTGT, experimental (RegulonDB)
  - uxuB (b4323), D-mannonate oxidoreductase: experimental (RegulonDB)
- uxaB (b1521), tagaturonate reductase: site AAAGTGGTAGAACACATT, experimental (RegulonDB)
Operon starting at b3092
  - uxaC (b3092), D-glucoronate/D-galacturonate isomerase: site AAGTTATCACACCAATTT and AACGTAGTTAAAAAAATT and AAAGTGGTAAATCTCGCT and AAGTTGTATGACAAGTTA, experimental (RegulonDB)
  - uxaA (b3091), D-altronate dehydratase: experimental (RegulonDB)
- lgoR (b4357), putative DNA-binding transcriptional regulator LgoR: site AATGTGATTAACCAGGTC, experimental (RegulonDB)
- exuT (b3093), hexuronate transporter: site AATTTTTTTAACTACGTT and TAACTTGTCATACAACTT, experimental (RegulonDB)
- exuR (b3094), DNA-binding transcriptional repressor ExuR: site CAGTGTTCGACCTGTTAG and AAAGTGGTATAACAAATA, experimental (RegulonDB)

Regulator gene: b3094, DNA-binding transcriptional repressor ExuR
